Increased exocrine secretion from pancreatic acinar cells leads to Acinar cell proliferation
Key event relationship 2031, AOP-Wiki
Upstream event: Increased exocrine secretion from pancreatic acinar cells
Downstream event: Acinar cell proliferation

Taxa (evidence): Homo sapiens (moderate), Macaca fascicularis (moderate), Rattus norvegicus (high), Mus musculus (high)
Life stages: All life stages (high)
Sex: Mixed (high)

Part of:
- Trypsin inhibition leading to pancreatic acinar cell tumors (AOP 316)

Description:
In rats, an increased blood level of CCK stimulates pancreatic acinar cells to secrete digestive enzymes directly via surface CCK1 receptors and indirectly via innervation of vagal afferent nerves expressing CCK1 receptors. A persistent increase in the blood CCK level stimulates pancreatic acinar cell proliferation directly via surface CCK1 receptors. On the other hand, human pancreatic acinar cells express CCK2 receptors, which do not respond to CCK in terms of secretion and proliferation. Pancreatic enzyme secretion in humans is innervated by afferent vagal nerves expressing CCK1 receptors; however, its involvement in acinar cell proliferation is unclear.

Weight of evidence:
TBD

Biological plausibility:
CCK-induced pancreatic acinar cell proliferation
An increased plasma level of CCK directly induces proliferation of pancreatic acinar cells via surface CCK1 receptors as well as exocrine secretion in rodents. Consuming raw soya flour for 30 days, administration of trypsin inhibitor in drinking water for 7 days, or repeated injection of cholecystokinin for 7 days induced pancreatic hypertrophy and hyperplasia [Yanatori Y and Fujita T, 1976]. Repeated administration of CCK for 21 days [Folsch UR et al, 1978] and treatment with the CCK8 and CCK1 receptor agonist A-71623 for 3 weeks [Povoski SP et al, 1994] also induced pancreatic hyperplastic changes in mice [Tashiro M et al, 2004]. Addition of 0.1% camostat in the diet for 10 days increased pancreatic weight and protein and DNA levels in a time-dependent manner in mice [Tashiro M et al, 2004].
The CCK1 receptor agonist GI181771X induced pancreatitis due to abnormal basolateral secretion of Zymogen granules at the high dose and acinar cell hypertrophy at the middle and low doses in ratsan. The author mentioned JAK1/2–STAT1/3 activation leading to p38MAPK activation as a mechanism underlying acinar cell proliferation.
Direct effect of CCK on acinar cell proliferation via CCK receptors
In rats, the trypsin inhibitor FOY-305 increased pancreatic weight and induced acinar cell hypertrophy, and denervation of vagal nerves had little effect on these hypertrophic changes [Aki T et al, 1989]. Administration of CCK-8 at physiological doses induced exocrine secretion, and atropine and vagal nerve denervation suppressed this exocrine secretion but not that induced by non-physiological doses of CCK-8 [Li Y and Owyang C, 1993]. These results suggest that the involvement of vagal nerve innervation in acinar cell proliferation under an increased blood CCK level might be low, and this may also be the case in humans, but the evidence is unclear [Chandra R and Liddle RA, 2009].

Empirical evidence:
KE3/KE4
In rats fed 20, 40, or 100% RSF-containing diet for up to 36 weeks, pancreatic hypertrophy was found in all RSF-fed groups, whereas hyperplasia was found only in the 40 and 100% RSF-fed groups [Crass RA and Morgan RG, 1982].
KE3
In rats in which bile/pancreatic juice had been returned to the duodenum, intraduodenal administration of 30 mg RSF increased the total amount of 1-h pancreatic protein output at 2.2 ± 1.1 mg/h (mean ± SE) with highest CCK levels at 30 or 40 minutes after RSF administration [Jordinson M et al, 1996].
KE4
In rats, administration of TIs in drinking water (“Trypsin soybean inhibitor” (Miles), 400mg/100mL) or injection of CCK (CCK-PZ or CCK-33,400 Ivy Dog unit) for 7 days increased acinar cell proliferation as well as acinar cell hypertrophy [Yanatori Y and Fujita T, 1976], and RSF feeding at libitum increased acinar cell proliferation from 7 to 28 days of treatment leading to hypertrophy and hyperplasia [Oates PS and Morgan RG, 1984].
These results showed that trypsin inhibition-induced acinar cell proliferation (hyperplasia) developed at higher TI doses compared with the development of pancreatic hypertrophy caused by increased secretion, and that pancreatic exocrine secretion and increased acinar cell proliferation were found at 1 h and 7 days, respectively, after the start of TI or CCK treatment.

Uncertainties and inconsistencies:
A8947, a broadleaf herbicide with trypsin inhibitory action, was fed to male rats for up to 28 days, at doses of 0, 300, 10,000, and 30,000 ppm. A8947 at 10,000 and 30,000 ppm induced significant increases in acinar cell proliferation after 7 days, followed by a decrease to control levels by 28 days [Obourn JD et al, 1997]. The reason why the TI-induced increase in acinar cell proliferation is transient is unclear.
In humans, the involvement of innervation of vagal nerves in acinar cell proliferation under an increased blood level of CCK might be low, but this is unclear [Chandra R and Liddle RA, 2009].

Known modulating factors:
TIs including RSFs are reported to induce pancreatic acinar cell proliferation as well as acinar cell hypertrophy due to increased pancreatic protein secretion in rats. Administration of CCK receptor agonist and CCK also induce acinar cell hyperplasia and hypertrophy as follows.
Acinar cell changes induced by a CCK receptor agonist
A novel CCK1 receptor agonist, GI181771X, was administered to mice and/or rats at doses of 0.25–250 mg/kg/day from 7 days to 26 weeks, and pancreatic acinar cell responses were examined. The treated animals showed a wide range of morphological changes in the pancreas that were dose and time dependent, including necrotizing pancreatitis, acinar cell hypertrophy/atrophy, zymogen degranulation, focal acinar cell hyperplasia, and interstitial inflammation [Myer JR et al, 2014].
Acinar cell proliferation in rats injected with CCK
Rats 1) fed raw soybeans for 30 days, 2) administered TIs in drinking water for 7 days, or 3) repeatedly injected with CCK for 7 days exhibited increased mitotic figures in the acinar, centroacinar, and intercalated portions of the pancreas and in excretory duct cells, as well as marked pancreatic hypertrophy [Myer JR et al, 2014].

Quantitative understanding:
TBD

Response-response relationship:
KE3 and KE4 in rats injected with CCK
In rats repeatedly injected subcutaneously with CCK at 7.5 or 30 Ivy dog units (IU) twice daily for 20 days, pancreatic wet weight and DNA content / 100g BW increased with a same manner compared with saline-treated rats, however, pancreatic output of amylase and trypsin in response to submaximal intravenous stimulation with CCK at 15 IU/kg/hour increased with dose-dependent manner. [Folsch UR et al, 1978].
KE3 and KE4 in rats treated with TIs
A8947, a broadleaf herbicide with trypsin inhibitory action, was fed to male rats for up to 28 days, at doses of 0, 300, 10,000, and 30,000 ppm, or 56 days, at 0 and 30,000 ppm. A8947 at 10,000 and 30,000 ppm induced significant increases in pancreatic weight, acinar cell proliferation, diffuse acinar cell hypertrophy, and the plasma CCK level after 7 days. The increases in pancreatic weight and the CCK level were maximum at day 14 and then maintained throughout the study, whereas acinar cell proliferation peaked at day 7 but then decreased to control levels by day 28 [Obourn JD et al, 1997]. MK-329, a specific CCKA receptor antagonist, completely abolished the increase in pancreatic weight induced by 30,000 ppm A8947 after 7 days [Obourn JD et al, 1997].
Weanling male Wistar rats were fed 15 diets consisting of four concentrations of purified soybean TIs (93, 215, 337, and 577 mg/100 g diet) and three protein concentrations (10%, 20%, and 30%), as well as raw and heat-treated soy flour containing 10% protein. Rats were sacrificed at 3-month intervals, starting at 6 months, over a period of 22 months [Rackis JJ et al, 1985]. Trypsin and chymotrypsin activities per 100g BW, RNA and DNA contents of pancreas indicative of pancreatic hypertrophy and hyperplasia, respectively, were already increased in all of the TI and protein-fed animals after 6-month dosing, although pancreatic nodules were increased in number at 15 months of dosing or later at 215 mg TI/100 g diet or higher [Liener IE et al, 1985].

Time scale:
In rats in which bile and pancreatic juice had been returned to the duodenum, intraduodenal administration of 30 mg RSF stimulated a 1-h integrated increase in pancreatic protein output of 2.2 ± 1.1 mg/h (mean ± SE) [Jordinson M et al, 1996].
Pancreatic hypertrophy was observed in rats fed an RSF-containing diet within 9 days [Rackis JJ, 1965; Watanapa P and Williamson RC, 1993].
Rats fed RSF showed a biphasic increase in acinar and duct cell proliferation, as determined by [3H]-thymidine incorporation into pancreatic DNA, on days 2–4 and again on days 7–28 after the start of RSF feeding. The first peak in DNA synthesis may represent a regenerative response to tissue damage. The second more delayed peak appears to represent the development of hyperplasia in response to a trophic stimulus [Oates PS and Morgan RG, 1984].
Rats administered TIs in drinking water for 7 days or repeatedly injected with CCK for 7 days [Yanatori Y and Fujita T, 1976] exhibited mitotic figures in the acinar, centroacinar, and intercalated portions of the pancreas and in excretory duct cells, as well as marked pancreatic hypertrophy [Oates PS and Morgan RG, 1984].
A8947, a broadleaf herbicide with trypsin inhibitory action, was fed to male rats for up to 28 days, at doses of 0, 300, 10,000, and 30,000 ppm. A8947 at 10,000 and 30,000 ppm induced significant increases in acinar cell proliferation after 7 days, followed by a decrease to control levels by 28 days [Obourn JD et al, 1997].
In the abovementioned studies [Rackis JJ et al, 1985; Liener IE et al, 1985], the increases in exocrine activity and acinar cell hyperplasia and hypertrophy were found at the earliest sacrifice (6 months). The exocrine activities and hypertrophic changes remained unchanged thereafter, whereas the hyperplastic changes became more pronounced until the final sacrifice (22 months).
These findings show that pancreatic exocrine secretion and increased acinar cell proliferation were found at 1 h and 7 days, respectively, after the start of TI or CCK treatment.
CCK was released within 1 h after intraduodenal administration of RSF, and acinar cell proliferation was elevated approximately 7 days after the start of RSF feeding, although some TIs induced transient acinar cell proliferation within 7 days as a regenerative change to acute pancreatic injury.

Feedback loops:
TBD

Taxonomic applicability:
The effect of CCK on acinar cell proliferation differs between rodents and humans.
In rats, CCK stimulates pancreatic exocrine secretion directly via CCK1 receptors expressed on the cell surface and also via innervation of afferent vagal nerves expressing CCK1 receptors [Singer MV and Niebergall-Roth E, 2009; Pandiri AR, 2014]. Higher plasma levels of CCK might also directly stimulate acinar cell proliferation via surface CCK receptors [Yamamoto M et al, 2003].
In contrast to rats, monkeys receiving repeated doses of the CCK1 receptor agonist GI181771X for up to 52 weeks showed no hypertrophy or histopathological changes in the pancreas [Myer JR et al, 2014]. Regarding humans, obese patients treated with GI181771X for 24 weeks showed no abnormal changes in the pancreas by ultrasonography or MRI [Jordan J et al, 2008]. Moreover, some epidemiological surveys suggested that long-term ingestion of TI-containing foods does not increase the risk of pancreatic cancer [Miller RV, 1978], although oral ingestion of raw soya flour containing TIs was reported to stimulate CCK release in humans [Calam J et al, 1987].
These findings suggest that exocrine secretion in humans and primates is regulated exclusively by innervation of vagal afferent nerves expressing CCK1 receptors [Soudah HC et al, 1992; Beglinger C et al, 1992; Singer MV and Niebergall-Roth E, 2009], with little effect on acinar cell proliferation, although the possibility of direct stimulation of exocrine secretion from human pancreatic acinar cells has been suggested [Murphy JA et al, 2008].
Meanwhile, a strong relationship between pancreatic cancers and a history of subtotal gastrectomy [Mack TM et al, 1986], which induced a higher plasma CCK level in response to fat [Hopman WP et al, 1984], was reported. Therefore, the effect of CCK on acinar cell proliferation in humans is controversial.

References:
1. Aki T, Baba N, Tobe T, Suzuki T, Nishimura I, Tsai G: [The influence of truncal vagotomy or surgical sympathectomy on the pancreatic trophic effect of trypsin inhibitor upon normal rats and major pancreatectomized rats]. Nihon Geka Gakkai Zasshi 90:586-597,1989
2. Beglinger C, Hildebrand P, Adler G, Werth B, Luo H, Delco F, Gyr K: Postprandial control of gallbladder contraction and exocrine pancreatic secretion in man. Eur J Clin Invest 22:827-834,1992
3. Calam J, Bojarski JC, Springer CJ: Raw soya-bean flour increases cholecystokinin release in man. Br J Nutr 58:175-179,1987
4. Chandra R, Liddle RA: Neural and hormonal regulation of pancreatic secretion. Curr Opin Gastroenterol 25:441-446,2009
5. Crass RA, Morgan RG: The effect of long-term feeding of soya-bean flour diets on pancreatic growth in the rat. Br J Nutr 47:119-129,1982
6. Folsch UR, Winckler K, Wormsley KG: Influence of repeated administration of cholecystokinin and secretin on the pancreas of the rat. Scand J Gastroenterol 13:663-671,1978
7. Hopman WP, Jansen JB, Lamers CB: Plasma cholecystokinin response to oral fat in patients with Billroth I and Billroth II gastrectomy Ann Surg 199:276-280,1984
8. Jordan J, Greenway FL, Leiter LA, Li Z, Jacobson P, Murphy K, Hill J, Kler L, Aftring RP: Stimulation of cholecystokinin-A receptors with GI181771X does not cause weight loss in overweight or obese patients. Clin Pharmacol Ther 83:281-287,2008
9. Jordinson M, Deprez PH, Playford RJ, Heal S, Freeman TC, Alison M, Calam J: Soybean lectin stimulates pancreatic exocrine secretion via CCK-A receptors in rats. Am J Physiol 270:G653-9,1996
10. Li Y, Owyang C: Vagal afferent pathway mediates physiological action of cholecystokinin on pancreatic enzyme secretion. J Clin Invest 92:418-424,1993
11. Liener IE, Nitsan Z, Srisangnam C, Rackis JJ, Gumbmann MR: The USDA trypsin inhibitor study. II. Timed related biochemical changes in the pancreas of rats. Qual Plant Foods Hum Nutr 35:243-257,1985
12. Mack TM, Yu MC, Hanisch R, Henderson BE: Pancreas cancer and smoking, beverage consumption, and past medical history. J Natl Cancer Inst 76:49-60,1986
13. Miller RV: Epidemiology. Alan R. Liss, New York (pp) 39-57,1978
14. Murphy JA, Criddle DN, Sherwood M, Chvanov M, Mukherjee R, McLaughlin E, Booth D, Gerasimenko JV, Raraty MG, Ghaneh P, Neoptolemos JP, Gerasimenko OV, Tepikin AV, Green GM, Reeve JR Jr, Petersen OH, Sutton R: Direct activation of cytosolic Ca2+ signaling and enzyme secretion by cholecystokinin in human pancreatic acinar cells. Gastroenterology 135:632-641,2008
15. Myer JR, Romach EH, Elangbam CS: Species- and dose-specific pancreatic responses and progression in single- and repeat-dose studies with GI181771X: a novel cholecystokinin 1 receptor agonist in mice, rats, and monkeys. Toxicol Pathol 42:260-274,2014
16. Oates PS, Morgan RG: Short-term effects of feeding raw soya flour on pancreatic cell turnover in the rat. Am J Physiol 247:G667-73,1984
17. Obourn JD, Frame SR, Chiu T, Solomon TE, Cook JC: Evidence that A8947 enhances pancreas growth via a trypsin inhibitor mechanism. Toxicol Appl Pharmacol 146:116-126,1997
18. Pandiri AR: Overview of exocrine pancreatic pathobiology. Toxicol Pathol 42:207-216,2014
19. Povoski SP, Zhou W, Longnecker DS, Jensen RT, Mantey SA, Bell RH Jr: Stimulation of in vivo pancreatic growth in the rat is mediated specifically by way of cholecystokinin-A receptors. Gastroenterology 107:1135-1146,1994
20. Rackis JJ: Physiological properties of soybean trypsin inhibitors and their relationship to pancreatic hypertrophy and growth inhibition of rats.. Fed Proc 24:1488-1493,1965
21. Rackis JJ, Gumbmann MR, Liener IE: The USDA trypsin inhibitor study. I. Background, objectives, and procedural details. Qual Plant Foods Hum Nutr 35:213-24,1985
22. Singer MV, Niebergall-Roth E: Secretion from acinar cells of the exocrine pancreas: role of enteropancreatic reflexes and cholecystokinin. Cell Biol Int 33:1-9,2009
23. Soudah HC, Lu Y, Hasler WL, Owyang C: Cholecystokinin at physiological levels evokes pancreatic enzyme secretion via a cholinergic pathway. Am J Physiol 263:G102-107,1992
24. Tashiro M, Samuelson LC, Liddle RA, Williams JA: Calcineurin mediates pancreatic growth in protease inhibitor-treated mice. Am J Physiol Gastrointest Liver Physiol 286:G784-790,2004
25. Watanapa P, Williamson RC: Experimental pancreatic hyperplasia and neoplasia: effects of dietary and surgical manipulation. Br J Cancer 67:877-884,1993
26. Yamamoto M, Otani M, Jia DM, Fukumitsu K, Yoshikawa H, Akiyama T, Otsuki M: Differential mechanism and site of action of CCK on the pancreatic secretion and growth in rats. Am J Physiol Gastrointest Liver Physiol 285:G681-687,2003
27. Yanatori Y, Fujita T: Hypertrophy and hyperplasia in the endocrine and exocrine pancreas of rats fed soybean trypsin inhibitor or repeatedly injected with pancreozymin. Arch Histol Jpn 39:67-78,1976